GAB3 (Homo sapiens): relations recorded in Comparative Toxicogenomics Database
Gene-to-gene relations here were derived automatically, often by joining two papers through a shared chemical. They need not mean that one gene acts on the other.

GAB3 has its expression controlled by TGFB1 [PMID 30165855].
GAB3 is affected by 17beta-estradiol [PMID 30165855]; CGP 52608 [PMID 28238834]; N(alpha)-methyl-L-tryptophan [PMID 31054353]; all-trans-retinoic acid [PMID 33167477]; benzo[a]pyrene [PMID 27901495]; benzo[e]pyrene [PMID 30157460]; bisphenol A [PMID 31601247]; butanal [PMID 26079696]; cadmium atom [PMID 35301059]; diallyl disulfide [PMID 36758788]; doxorubicin [PMID 29803840]; fulvestrant [PMID 31601247]; maleic acid [PMID 28392987]; methapyrilene [PMID 30157460]; nickel atom [PMID 24768652, 25583101]; paracetamol [PMID 29067470]; potassium chromate [PMID 22714537]; propanal [PMID 26079696]; sunitinib [PMID 31533062]; triclosan [PMID 30510588].
GAB3 is in a complex with RORA.